Curated chemical-gene interactions, Comparative Toxicogenomics Database
Organism: Mus musculus

Interactions in context:
- the compound inhibits the reaction [AGT protein results in increased expression of COL1A1 protein] (PMID 17391658)
- EDN1 protein affects the reaction [the compound inhibits the reaction [AGT protein results in increased expression of COL1A1 protein]] (PMID 17391658)
- the compound inhibits the reaction [Oxygen results in increased expression of ANGPT2 mRNA] (PMID 25203536)
- the compound inhibits the reaction [Oxygen results in increased expression of APLN mRNA] (PMID 25203536)
- the compound inhibits the reaction [[APOE protein affects the susceptibility to Vehicle Emissions] which results in increased expression of EDN1 mRNA] (PMID 19150882)
- the compound inhibits the reaction [[APOE protein affects the susceptibility to Vehicle Emissions] which results in increased expression of MMP9 mRNA] (PMID 19150882)
- the compound inhibits the reaction [[APOE protein affects the susceptibility to Vehicle Emissions] which results in increased expression of MMP9 protein] (PMID 19150882)
- the compound inhibits the reaction [Oxygen results in increased expression of CCL2 mRNA] (PMID 25203536)
- the compound inhibits the reaction [Oxygen results in increased expression of DLL4 mRNA] (PMID 25203536)
- the compound inhibits the reaction [EDN1 protein inhibits the reaction [TNF protein results in increased expression of NOS2 mRNA]] (PMID 12839867)
- the compound inhibits the reaction [EDN1 protein inhibits the reaction [TNF protein results in increased expression of NOS2 protein]] (PMID 12839867)
- the compound inhibits the reaction [lipopolysaccharide, E. coli O26-B6 results in increased expression of EDN1 mRNA] (PMID 25230003)
- the compound binds to and results in decreased activity of EDNRA protein (PMID 15072961)
- the compound promotes the reaction [lipopolysaccharide, E. coli O26-B6 results in increased expression of IL10 mRNA] (PMID 25230003)
- the compound promotes the reaction [lipopolysaccharide, E. coli O26-B6 results in increased expression of IL10 protein] (PMID 25230003)
- the compound inhibits the reaction [lipopolysaccharide, E. coli O26-B6 results in increased expression of IL1B protein] (PMID 25230003)
- [lipopolysaccharide, E. coli O26-B6 co-treated with the compound] results in increased expression of IL1B mRNA (PMID 25230003)
- the compound affects the reaction [lipopolysaccharide, E. coli O26-B6 results in increased expression of IL6 protein] (PMID 25230003)
- [lipopolysaccharide, E. coli O26-B6 co-treated with the compound] results in increased expression of IL6 mRNA (PMID 25230003)
- the compound inhibits the reaction [LEP protein affects the abundance of Calcium] (PMID 16380530)
- the compound inhibits the reaction [LEP protein results in increased abundance of Superoxides] (PMID 16380530)
- the compound inhibits the reaction [LEP protein results in increased expression of NCF1 protein] (PMID 16380530)
- the compound inhibits the reaction [LEP protein results in increased expression of NCF2 protein] (PMID 16380530)
- the compound inhibits the reaction [Oxygen results in increased phosphorylation of STAT3 protein] (PMID 25203536)
- the compound inhibits the reaction [lipopolysaccharide, E. coli O26-B6 results in increased expression of TNF mRNA] (PMID 25230003)
- the compound inhibits the reaction [Oxygen results in increased expression of VEGFA protein] (PMID 25203536)

Effects on cell and tissue processes:
- the compound affects positive regulation of sprouting angiogenesis, in Retina (PMID 25203536)

Compound: cyclo(Trp-Asp-Pro-Val-Leu) (MeSH C072247)
